A compound

Properties:
* Formula: C16H18O2
* Exact mass: 242.1307
* Mol weight: 242.31

Name of this compound: 4,4'-(2-Methylpropylidene)bisphenol
KEGG compound C15278
Also called: 4,4'-Isobutylidenediphenol

Cross-references:
* PubChem: 17396275
* ChEBI: 79780
* J-GLOBAL: J802.086H
